nash_panfilov_2004_version01 (CellML model, repository biosimulations/biosimulations-physiome)

Here we define the non-dimensional recovery variable, r. The kinetics of the recovery variable have been reworked by Aliev and Panfilov to provide more realistic restitution properties.
The non-dimensional and scaled threshold potential value.
This is a dummy equation that we simply use to make grabbing the value in CMISS much easier.
This equation describes the kinetics of the transmembrane, potential - the action potential.
electromechanical electrophysiology myofilament mechanics excitable tissue
This is a CellML version of the modified FitzHugh-Nagumo model, published by Aliev and Panfilov in 1996. While the original two-variable model described a non-dimensional activation variable (u) and a non-dimensional recovery variable (v), here we formulate the model in terms of the `real' action potential given by the time course of the transmembrane potential (Vm). In so doing, the time rate of change of the activation variable describes the total `ionic current' through the membrane with the original model parameters adjusted to give the correct dimensionality. This model has been further modified by Nash and Panfilov 2004 to include the simplest model of active tension development.

Component interface
  values: Cm = 0.01 uFpmmsq, Vr = -85 mV, Vth = -75 mV, Vp = 15 mV, k = 8 uApmmsq, epsilon = 0.000155 pms, mu1 = 0.0155 pms, mu2 = 0.3, e0 = 1, kTa = 47.9 kPa
Component membrane_potential
  values: Vm = -85 mV
  d(Vm)/dt = (Istim - Iion) / Cm
  u = (Vm - Vr) / (Vp - Vr)
  a = (Vth - Vr) / (Vp - Vr)
Component ionic_current
  Iion = k * u * (u - a) * (u - 1) + r * u
Component recovery_variable
  values: r = 0
  d(r)/dt = eps * (-r - k * u * (u - (a + 1)))
  eps = epsilon + mu1 * r / (mu2 + u)
Component active_tension
  values: Ta = 0 kPa
  d(Ta)/dt = e_ * (kTa * u - Ta)
  e_ = {100 * e0 if u < 0.05; otherwise 10 * e0}